Organism: Homo sapiens

Function:
Mediates saturable uptake of estrone sulfate, dehydroepiandrosterone sulfate and related compounds

Transport:
Piroxicam: Extracellular Space => Cytoplasm (Active); transporter in Cell Membrane
Zidovudine: Extracellular Space => Cytoplasm (Active); transporter in Cell Membrane

Enzyme or complex: Solute carrier family 22 member 11 (SLC22A11, UniProt Q9NSA0)